An enzyme

Reaction:
- L-tyrosine = 3-amino-3-(4-hydroxyphenyl)propanoate

Reactions in KEGG:
- L-Tyrosine <=> 3-Amino-3-(4-hydroxyphenyl)propanoate (R00739)
- L-Tyrosine <=> (S)-beta-Tyrosine (R11366)

Substrates:
- L-tyrosine

Products:
- 3-amino-3-(4-hydroxyphenyl)propanoate

Pathways:
- Tyrosine metabolism (map00350)
- Biosynthesis of enediyne antibiotics (map01059)
- Metabolic pathways (map01100)
- Biosynthesis of secondary metabolites (map01110)

This enzyme is tyrosine 2,3-aminomutase.
EC 5.4.3.6
Class: Isomerases > Intramolecular transferases > Transferring amino groups
Systematic name: L-tyrosine 2,3-aminomutase
Also called: tyrosine alpha,beta-mutase

Comment:
- Requires ATP.

Orthologs:
- MIO-dependent L-tyrosine 2,3-aminomutase (sgcC4, mdpC4, K21181)

History:
- EC 5.4.3.6 created 1976

References:
- Kurylo-Borowska Z and Abramsky T. Biosynthesis of  -tyrosine. Biochim Biophys Acta 264:1-10 (1972) PMID:5021987
